Source: MetaCyc pathway diagram

Processes:
1. O2 + 2-oxoglutarate + 3,7-dimethylquercetin => succinate + 3,7-dimethylquercetagetin + CO2
   catalysed by: flavonol 6-hydroxylase (inhibited by EDTA)
2. 3,7-dimethylquercetagetin + SAM => SAH + 3,6,7-trimethylquercetagetin + H+
   catalysed by: methylquercetagetin 6-O-methyltransferase (inhibited by Mn2+, EDTA, p-chloromercuribenzoate, K+, Ca2+)
3. SAM + 3,6,7-trimethylquercetagetin => SAH + 3,6,7,4'-tetramethylquercetagetin + H+
   catalysed by: methylquercetagetin-O-methyltransferase
4. SAM + 3,7-dimethylquercetagetin => 3,7,4'-trimethylquercetagetin + H+ + SAH
   catalysed by: 3,7dimethylquercetin/quercetagetin 4'-O-methyltransferase (inhibited by N-ethylmaleimide, p-chloromercuribenzoate)
5. 3,7,4'-trimethylquercetagetin + SAM => 3,6,7,4'-tetramethylquercetagetin + SAH + H+
   catalysed by: methylquercetagetin 6-O-methyltransferase (inhibited by Ca2+, K+, EDTA, p-chloromercuribenzoate, Mn2+)
6. H+ + O2 + NADPH + 3,6,7,4'-tetramethylquercetagetin => H2O + NADP+ + 2'-hydroxy 3,6,7,4'-tetramethylquercetagetin
7. SAM + 2'-hydroxy 3,6,7,4'-tetramethylquercetagetin => 3,6,7,2',4'-pentamethylquercetagetin + SAH + H+
8. UDP-α-D-glucose + 3,6,7,2',4'-pentamethylquercetagetin => 3,6,7,2',4'-pentamethylquercetagetin 3'-O-β-D-glucoside + H+ + UDP
   catalysed by: flavonol 3'-O-glucosyltransferase (inhibited by Fe2+, N-ethylmaleimide, p-chloromercuribenzoate, 3,6,7,2',4'-pentamethylquercetagetin 3'-O-β-D-glucoside, Zn2+, Cu2+, mercuriphenyl acetate)
9. UDP-α-D-glucose + 2'-hydroxy 3,6,7,4'-tetramethylquercetagetin => H+ + UDP + 2'-hydroxy 3,6,7,4'-tetramethylquercetagetin 3'-O-β-D-glucoside
   catalysed by: flavonol 3'-O-glucosyltransferase (inhibited by mercuriphenyl acetate, p-chloromercuribenzoate, 2'-hydroxy 3,6,7,4'-tetramethylquercetagetin 3'-O-β-D-glucoside, Fe2+, N-ethylmaleimide, Cu2+, Zn2+)
10. SAM + 2'-hydroxy 3,6,7,4'-tetramethylquercetagetin 3'-O-β-D-glucoside => H+ + 3,6,7,2',4'-pentamethylquercetagetin 3'-O-β-D-glucoside + SAH
   catalysed by: methyl-quercetin/quercetagetin glucoside 2'/3'-Omethyltransferase (inhibited by Zn2+, mercuriphenyl acetate, N-ethylmaleimide)
11. SAM + 2'-hydroxy 3,6,7,4'-tetramethylquercetagetin => H+ + 2'-hydroxy 3,6,7,3',4'-pentamethylquercetagetin + SAH
   catalysed by: methyl-quercetin/quercetagetin 3'/5'-O-methyltransferase (inhibited by Ni2+, p-chloromercuribenzoate)
12. 3,6,7,4'-tetramethylquercetagetin + UDP-α-D-glucose => 3,6,7,4'-tetramethylquercetagetin 3'-O-β-D-glucoside + UDP + H+
   catalysed by: flavonol 3'-O-glucosyltransferase (inhibited by Fe2+, N-ethylmaleimide, Zn2+, Cu2+, mercuriphenyl acetate, p-chloromercuribenzoate)
13. 3,6,7,4'-tetramethylquercetagetin + SAM => SAH + 3,6,7,3',4'-pentamethylquercetagetin + H+
   catalysed by: methyl-quercetin/quercetagetin 3'/5'-O-methyltransferase (inhibited by Ni2+, p-chloromercuribenzoate)
14. 3,7-dimethylquercetagetin + SAM => SAH + H+ + 3,7,3'-trimethylquercetagetin
   catalysed by: methylquercetagetin-O-methyltransferase
15. 3,7,3'-trimethylquercetagetin + SAM => 3,6,7,3'-tetramethylquercetagetin + SAH + H+
   catalysed by: methylquercetagetin 6-O-methyltransferase (inhibited by Ca2+, Mn2+, EDTA, p-chloromercuribenzoate, K+, 3,7,3'-trimethylquercetagetin, SAH)
16. 3,7,4'-trimethylquercetagetin + UDP-α-D-glucose => 3,7,4'-trimethylquercetagetin 3'-O-β-D-glucoside + UDP + H+
   catalysed by: flavonol 3'-O-glucosyltransferase (inhibited by Cu2+, Fe2+, Zn2+, N-ethylmaleimide, mercuriphenyl acetate, p-chloromercuribenzoate)

The pathway described above is: polymethylated quercetin glucoside biosynthesis II - quercetagetin series (Chrysosplenium)

Identifier: PWY-7151
